Possible Homo sapiens genes, matched automatically to the figure's text: CHUK, TNF, REL, NR2C2, IL1B, RELA, NFKBIB, NFKB1, RELB, IRF6, IKBKB, IKBKG, NFKB2

Caption: Schematic representation of the mechanisms of intracellular actions of CTS showing CTS suppresses IL-1β induced proinflammatory gene induction by intercepting salient steps in the NF-κB signaling cascade to inhibit its transcriptional activity by: (i) suppressing IL-1β-induced TAK1 activation and thus phosphorylation and activation of IKK. The suppression of IKK activity results in the inhibition of phosphorylation and proteosomal degradation of IκBα and IkBβ, thus inhibiting nuclear translocation of NF-κB. (ii) During the initial 30 min, CTS up-regulates IκBα nuclear translocation to prevent NF-κB binding to the DNA and facilitates export of nuclear NF-κB, that may enter the nucleus due to rapid actions of IL-1β. (iii) CTS represses IL-1β-induced IκBα and IκBβ mRNA expression to the control levels and also prevents NF-κB DNA binding. Collectively, these actions of CTS inhibit proinflammatory gene induction and molecules involved in the regulation of NF-κB signaling cascade. The red dots indicate steps within the NF-κB pathway that are inhibited by CTS. The green dots indicate molecular events within the NF-κB pathway that are augmented by CTS.
Paper: Biomechanical Signals Suppress TAK1 Activation to Inhibit NF-κB Transcriptional Activation in Fibrochondrocytes. Shashi Madhavan, et al. J Immunol. ;179(9):6246-6254. PMC4950928, FIGURE 5
Pathway figure: Biomechanical Signals Suppress TAK1 Activation to Inhibit NF-κB Transcriptional Activation in Fibrochondrocytes.
